# Decanohydroxamic acid (JAN)
KEGG drug D01443

[Properties]
* Formula: C10H21NO2
* Exact mass: 187.1572
* Mol weight: 187.2792

[Efficacy]
* Antifungal

[Comment]
* Same as: C12889

[Cross-references]
* CAS: 2259-85-0
* PubChem: 7848506
* ChEBI: 32350
* LigandBox: D01443
* NIKKAJI: J605.898A
